Reaction: 1,8-Diaminonaphthalene + O2 = Acceptor + 2 H2O
Not balanced or not checked.

The same reaction in each source database:
- SABIO-RK: O2 + 1,8-Diaminonaphthalene = 2 H2O + Oxidized donor

Names: laccase
EC numbers: 1.10.3.2 (laccase)
Source identifiers: SABIO-RK 15798
MetaNetX MNXR195182
